MNXR179930: Bc16

Reaction: C00407_biomass (MNXM496871) + a tRNAIle (MNXM90879) = L-Isoleucyl-tRNA(Ile) (MNXM741226)
Not balanced or not checked.

The same reaction in each source database:
- ModelSEED rxn31615 (Bc16): L-Isoleucyl-tRNA(Ile) = tRNA(Ile) + C00407_biomass
